Curated chemical-gene interactions, Comparative Toxicogenomics Database
Organism: Mus musculus

Effects on cell and tissue processes:
- the compound inhibits the reaction [(3R)-((2,3-dihydro-5-methyl-3-((4-morpholinyl)methyl)pyrrolo-(1,2,3-de)-1,4-benzoxazin-6-yl)(1-naphthalenyl))methanone analog results in decreased sensory perception of pain], in Tail (PMID 29311110)
- the compound inhibits the reaction [9-(hydroxymethyl)-3-(1-adamantyl)hexahydrocannabinol results in decreased sensory perception of pain], in Tail (PMID 29311110)
- the compound inhibits the reaction [Dronabinol results in decreased sensory perception of pain], in Tail (PMID 29311110)

Compound: AM6538 (MeSH C000631385)
